EC 1.8.4.9: adenylyl-sulfate reductase (glutathione)

Other names: 5'-adenylylsulfate reductase; AMP,sulfite:oxidized-glutathione oxidoreductase (adenosine-5'-phosphosulfate-forming); plant-type 5'-adenylylsulfate reductase
Class: Oxidoreductases (EC 1.-.-.-) > Acting on a sulfur group of donors (EC 1.8.-.-) > With a disulfide as acceptor (EC 1.8.4.-)
Reaction catalysed:
- glutathione disulfide + sulfite + AMP + 2 H(+) = adenosine 5'-phosphosulfate + 2 glutathione
Rhea reactions: glutathione disulfide + sulfite + AMP + 2 H(+) = adenosine 5'-phosphosulfate + 2 glutathione (RHEA:14141)
Comments:
- Differs from EC 1.8.99.2, in using glutathione as the reductant.
- Glutathione can be replaced by gamma-glutamylcysteine or dithiothreitol, but not by thioredoxin, glutaredoxin or 2-sulfanylethan-1-ol (2-mercaptoethanol).
- The enzyme from Arabidopsis thaliana contains a glutaredoxin-like domain.
- Also found in other photosynthetic eukaryotes, e.g., the Madagascar periwinkle, Catharanthus roseus and the hollow green seaweed, Enteromorpha intestinalis.
Cofactors recorded on its proteins: [4Fe-4S] cluster (4)

Swiss-Prot proteins (4 in 2 organisms):
- Arabidopsis thaliana (Mouse-ear cress): APR1 (P92979), APR2 (P92981), APR3 (P92980)
- Oryza sativa subsp. japonica (Rice): APR1 (Q6Z4A7)
